sodium metasilicate
Homo sapiens, Comparative Toxicogenomics Database, MeSH C025349

Sodium metasilicate results in decreased activity of protein:
- CA1, CA2, CA4, CA5A, CA9 (PMID 15664814)
